CellML model: Model Status

Publication: PMID 15465866

This model is known to run in OpenCell and COR to reproduce the output shown in the publication.
ABSTRACT: Calcium (Ca2+)-induced Ca2+ release (CICR) in cardiac myocytes exhibits high gain and is graded. These properties result from local control of Ca2+ release. Existing local control models of Ca2+ release in which interactions between L-Type Ca2+ channels (LCCs) and ryanodine-sensitive Ca2+ release channels (RyRs) are simulated stochastically are able to reconstruct these properties, but only at high computational cost. Here we present a general analytical approach for deriving simplified models of local control of CICR, consisting of low-dimensional systems of coupled ordinary differential equations, from these more complex local control models in which LCC-RyR interactions are simulated stochastically. The resulting model, referred to as the coupled LCC-RyR gating model, successfully reproduces a range of experimental data, including L-Type Ca2+ current in response to voltage-clamp stimuli, inactivation of LCC current with and without Ca2+ release from the sarcoplasmic reticulum, voltage-dependence of excitation-contraction coupling gain, graded release, and the force-frequency relationship. The model does so with low computational cost.
The original publication reference is cited below:
A Simplified Local Control Model of Calcium-Induced Calcium Release in Cardiac Ventricular Myocytes, R. Hinch, J.R. Greenstein, A.J. Tanskanen, L. Xu, R.L. Winslow, 2004 Biophysical Journal , 87, 3723-3736, PubMed ID: 15465866

Component Na_Ca_Exchanger
  I_NaCa = g_NCX * (exp(eta * FVRT) * Na_i^3 * Ca_o - exp((eta - 1) * FVRT) * Na_o^3 * Ca_i) / ((Na_o^3 + K_mNa^3) * (Ca_o + K_mCa) * (1 + k_sat * exp((eta - 1) * FVRT)))
Component Sarcolemmal_Ca_pump
  I_pCa = g_pCa * Ca_i / (K_mpCa + Ca_i)
Component membrane
  FVRT = F * V / (R * T)
  FVRT_Ca = 2 * FVRT
  V = {0 if time >= 0 and time <= 200; otherwise -80}
Component calmodulin_Ca_buffer
  beta_CMDN = (1 + k_CMDN * B_CMDN / (k_CMDN + Ca_i)^2)^(-1)
Component Background_Ca_current
  E_Ca = R * T / (2 * F) * ln(Ca_o / Ca_i)
  I_CaB = g_CaB * (E_Ca - V)
Component LCC_and_RyR_fluxes
  J_Rco = J_R * (Ca_SR - Ca_i) / (1 + J_R / g_D)
  J_Roo = {J_R * (Ca_SR - Ca_i + J_L / g_D * FVRT_Ca / (1 - exp(-FVRT_Ca)) * (Ca_SR - Ca_o * exp(-FVRT_Ca))) / (1 + J_R / g_D + J_L / g_D * FVRT_Ca / (1 - exp(-FVRT_Ca))) if abs(FVRT_Ca) > 1e-05; otherwise J_R * (Ca_SR - Ca_i + J_L / g_D * 1e-05 / (1 - exp(-1e-05)) * (Ca_SR - Ca_o * exp(-1e-05))) / (1 + J_R / g_D + J_L / g_D * 1e-05 / (1 - exp(-1e-05)))}
  J_Loc = {J_L * FVRT_Ca / (1 - exp(-FVRT_Ca)) * (Ca_o * exp(-FVRT_Ca) - Ca_i) / (1 + J_L / g_D * FVRT_Ca / (1 - exp(-FVRT_Ca))) if abs(FVRT_Ca) > 1e-05; otherwise J_L * 1e-05 / (1 - exp(-1e-05)) * (Ca_o * exp(-1e-05) - Ca_i) / (1 + J_L / g_D * 1e-05 / (1 - exp(-1e-05)))}
  J_Loo = {J_L * FVRT_Ca / (1 - exp(-FVRT_Ca)) * (Ca_o * exp(-FVRT_Ca) - Ca_i + J_R / g_D * (Ca_o * exp(-FVRT_Ca) - Ca_SR)) / (1 + J_R / g_D + J_L / g_D * FVRT_Ca / (1 - exp(FVRT_Ca))) if abs(FVRT_Ca) > 1e-05; otherwise J_L * 1e-05 / (1 - exp(-1e-05)) * (Ca_o * exp(-1e-05) - Ca_i + J_R / g_D * (Ca_o * exp(-1e-05) - Ca_SR)) / (1 + J_R / g_D + J_L / g_D * 1e-05 / (1 - exp(-1e-05)))}
Component convert_hinch
  I_LCC = (-1.5) * hinch_I_LCC * 2 * V_myo * F
  I_NaCa = hinch_I_NaCa * V_myo * F
  I_pCa = hinch_I_pCa * 2 * V_myo * F
  I_CaB = (-hinch_I_CaB) * 2 * V_myo * F
  I_RyR = 1.5 * hinch_I_RyR
Component troponin_Ca_buffer
  I_TRPN = k_m_TRPN * (B_TRPN - TRPN) - k_p_TRPN * TRPN * Ca_i
Component RyR_current
  J_R1 = y_oo * J_Roo + J_Rco * y_co
  J_R3 = J_Rco * beta_pcc / (beta_m + beta_pcc)
  I_RyR = (z_1 * J_R1 + z_3 * J_R3) * N / V_myo
Component SR_Ca_leak_current
  I_SR = g_SRl * (Ca_SR - Ca_i)
Component LCC_current
  J_L1 = J_Loo * y_oo + J_Loc * y_oc
  J_L2 = J_Loc * alpha_p / (alpha_p + alpha_m)
  I_LCC = (z_1 * J_L1 + z_2 * J_L2) * N / V_myo
Component SERCA
  I_SERCA = g_SERCA * Ca_i^2 / (K_SERCA^2 + Ca_i^2)
Component CaRU_states
  denom = (alpha_p + alpha_m) * ((alpha_m + beta_m + beta_poc) * (beta_m + beta_pcc) + alpha_p * (beta_m + beta_poc))
  y_oc = alpha_p * beta_m * (alpha_p + alpha_m + beta_m + beta_pcc) / denom
  y_co = alpha_m * (beta_pcc * (alpha_m + beta_m + beta_poc) + beta_poc * alpha_p) / denom
  y_oo = alpha_p * (beta_poc * (alpha_p + beta_m + beta_pcc) + beta_pcc * alpha_m) / denom
  y_cc = alpha_m * beta_m * (alpha_m + alpha_p + beta_m + beta_poc) / denom
  y_ci = alpha_m / (alpha_p + alpha_m)
  y_oi = alpha_p / (alpha_p + alpha_m)
  y_ic = beta_m / (beta_pcc + beta_m)
  y_io = beta_pcc / (beta_pcc + beta_m)
  y_ii = 1 - y_oc - y_co - y_oo - y_cc - y_ci - y_ic - y_oi - y_io
Component CaRU_Transitions
  expVL = exp((V - V_L) / del_VL)
  t_R = 1.17 * t_L
  alpha_p = expVL / (t_L * (expVL + 1))
  alpha_m = phi_L / t_L
  beta_poc = C_oc^2 / (t_R * (C_oc^2 + K_RyR^2))
  beta_pcc = Ca_i^2 / (t_R * (Ca_i^2 + K_RyR^2))
  beta_m = phi_R / t_R
  epsilon_pco = C_co * (expVL + a) / (tau_L * K_L * (expVL + 1))
  epsilon_pcc = Ca_i * (expVL + a) / (tau_L * K_L * (expVL + 1))
  epsilon_m = b * (expVL + a) / (tau_L * (b * expVL + a))
  mu_poc = (C_oc^2 + c * K_RyR^2) / (tau_R * (C_oc^2 + K_RyR^2))
  mu_pcc = (Ca_i^2 + c * K_RyR^2) / (tau_R * (Ca_i^2 + K_RyR^2))
  mu_moc = theta_R * d * (C_oc^2 + c * K_RyR^2) / (tau_R * (d * C_oc^2 + c * K_RyR^2))
  mu_mcc = theta_R * d * (Ca_i^2 + c * K_RyR^2) / (tau_R * (d * Ca_i^2 + c * K_RyR^2))
Component intracellular_ion_concentrations
  d(TRPN)/dtime = I_TRPN
  d(Ca_i)/dtime = beta_CMDN * (I_LCC + I_RyR - I_SERCA + I_SR + I_NaCa - I_pCa + I_CaB + I_TRPN)
  d(Ca_SR)/dtime = V_myo / V_SR * (-I_RyR + I_SERCA - I_SR)
  CaSR_plot = Ca_SR * V_SR / V_myo
Component DS_Calcium_Concentrations
  C_cc = Ca_i
  C_co = (Ca_i + J_R / g_D * Ca_SR) / (1 + J_R / g_D)
  C_oc = {(Ca_i + J_L / g_D * Ca_o * FVRT_Ca * exp(-FVRT_Ca) / (1 - exp(-FVRT_Ca))) / (1 + J_L / g_D * FVRT_Ca / (1 - exp(-FVRT_Ca))) if abs(FVRT_Ca) > 1e-09; otherwise (Ca_i + J_L / g_D * Ca_o) / (1 + J_L / g_D)}
  C_oo = {(Ca_i + J_R / g_D * Ca_SR + J_L / g_D * Ca_o * FVRT_Ca * exp(-FVRT_Ca) / (1 - exp(-FVRT_Ca))) / (1 + J_R / g_D + J_L / g_D * FVRT_Ca / (1 - exp(-FVRT_Ca))) if abs(FVRT_Ca) > 1e-09; otherwise (Ca_i + J_R / g_D * Ca_SR + J_L / g_D * Ca_o) / (1 + J_R / g_D + J_L / g_D)}
Component CaRU_reduced_states
  r_1 = y_oc * mu_poc + y_cc * mu_pcc
  r_2 = (alpha_p * mu_moc + alpha_m * mu_mcc) / (alpha_p + alpha_m)
  r_3 = beta_m * mu_pcc / (beta_m + beta_pcc)
  r_4 = mu_mcc
  r_5 = y_co * epsilon_pco + y_cc * epsilon_pcc
  r_6 = epsilon_m
  r_7 = alpha_m * epsilon_pcc / (alpha_p + alpha_m)
  r_8 = epsilon_m
  z_4 = 1 - z_1 - z_2 - z_3
  d(z_1)/dtime = (-(r_1 + r_5)) * z_1 + r_2 * z_2 + r_6 * z_3
  d(z_2)/dtime = r_1 * z_1 - (r_2 + r_7) * z_2 + r_8 * z_4
  d(z_3)/dtime = r_5 * z_1 - (r_6 + r_3) * z_3 + r_4 * z_4